Organism: Mus musculus

Ligands in cell-cell communication lists:
C1qa (Complement C1q subcomponent subunit A): listed by Cain 2020
C3 (Complement C3): listed by Cain 2020
C4b (Complement C4-B): listed by Cain 2020
Cd55 (Complement decay-accelerating factor, GPI-anchored): listed by Cain 2020
Ifna1 (Interferon alpha-1): listed by Yuzwa 2016

Receptor: Defa2
Protein name: Alpha-defensin 2